A biosynthetic gene cluster
Organism: Streptomyces chattanoogensis (NCBI taxon 66876)
Biosynthetic class: PKS
Locus: HQ386234.1
Annotation: completeness unknown, quality questionable.

Genes, in cluster order
- ADX66475.1: putative phosphoenolpyruvate synthase. predicted role: biosynthetic, additional; domains PPDK_N
- sigD (ADX66476.1): putative RNA polymerase sigma factor. predicted role: regulatory
- calU-c (ADX66477.1): conserved hypothetical protein
- scnRII (ADX66474.1): ScnRII
- scnRI (ADX66458.1): ScnRI. predicted role: regulatory
- scnK (ADD85130.2): putative glucosyl transferase. predicted role: biosynthetic, additional
- scnS4 (ADX66459.1): ScnS4. predicted role: biosynthetic; domain order PKS_Docking_Nterm - PKS_KS(Modular-KS) - PKS_AT - PKS_DH - PKS_KR - ACP - Thioesterase
- scnS3 (ADX66460.1): ScnS3. predicted role: biosynthetic; domain order PKS_KS(Modular-KS) - PKS_AT - PKS_DH - PKS_KR - ACP - PKS_Docking_Cterm
- scnS2 (ADX66461.1): ScnS2. predicted role: biosynthetic; domain order PKS_Docking_Nterm - PKS_KS(Modular-KS) - PKS_AT - PKS_DH - PKS_KR - PKS_PP - PKS_KS(Modular-KS) - PKS_AT - PKS_KR - ACP - PKS_KS(Modular-KS) - PKS_AT - PKS_KR - ACP - PKS_KS(Modular-KS) - PKS_AT - PKS_KR - PKS_PP - PKS_KS(Modular-KS) - PKS_AT - PKS_KR - ACP - PKS_KS(Modular-KS) - PKS_AT - PKS_KR - PKS_PP - PKS_Docking_Cterm
- scnI (ADX66462.1): ScnI. predicted role: biosynthetic, additional; domain order Thioesterase
- scnJ (ADX66463.1): ScnJ. predicted role: biosynthetic, additional; domains RmlD_sub_bind
- scnA (ADX66464.1): ScnA. predicted role: transport
- scnB (ADX66465.1): ScnB. predicted role: transport
- scnE (ADX66466.1): ScnE
- scnC (ADX66467.1): ScnC. predicted role: biosynthetic, additional; domain order Aminotran_1_2
- scnG (ADX66468.1): ScnG. predicted role: biosynthetic, additional; domains p450
- scnF (ADX66469.1): ScnF. predicted role: other
- scnS0 (ADX66470.1): ScnS0. predicted role: biosynthetic; domain order AMP-binding - PKS_PP - PKS_KS(Modular-KS) - PKS_AT - PKS_PP
- scnL (ADX78256.1): putative tyrosine phosphatase
- tnp (ADX66471.1): Tnp
- scnS1 (ADX66472.1): ScnS1. predicted role: biosynthetic; domain order PKS_Docking_Nterm - PKS_KS(Modular-KS) - PKS_AT - PKS_KR - PKS_PP - PKS_KS(Modular-KS) - PKS_AT - PKS_DH - PKS_KR - ACP - PKS_KS(Modular-KS) - PKS_AT - PKS_DH - PKS_KR - PKS_PP - PKS_KS(Modular-KS) - PKS_AT - PKS_DH - PKS_KR - ACP - PKS_Docking_Cterm
- scnD (ADX66473.1): ScnD. predicted role: biosynthetic, additional; domains p450

References: PMID 21330439

This cluster makes natamycin (MIBiG BGC0000108).

Compounds
- natamycin: C33H47NO13, 665.3047 Da; SMILES C[C@@H]1CC=CC=CC=CC=C[C@@H](C[C@H]2[C@@H]([C@H](C[C@](O2)(C[C@H](C[C@@H]3[C@H](O3)C=CC(=O)O1)O)O)O)C(=O)O)O[C@H]4[C@H]([C@H]([C@@H]([C@H](O4)C)O)N)O; database ids pubchem:2723719